diethyl phthalate
Caenorhabditis elegans, Comparative Toxicogenomics Database, MeSH C007379

Effects on cell and tissue processes:
- diethyl phthalate affects meiotic chromosome separation (PMID 30763314)
